Pathway figure: Regulatory mechanisms that control the switch from PKM1 to PKM2
Paper: The Krebs Cycle Connection: Reciprocal Influence Between Alternative Splicing Programs and Cell Metabolism. Giuseppe Biamonti, et al. Front Oncol. 2018;8:408. PMC6168629, F3
Automatic matches of the figure's words to Homo sapiens gene names (unchecked): MYC, MTOR, HNRNPA1, NEK2, SRSF3, RBM4

Caption: Schematic representation of regulatory mechanisms that control the switch from PKM1 to PKM2. The diagram shows the region of the PKM gene that contains mutually exclusive exons 9 and 10, which are included in PKM1 and PKM2 transcripts, respectively. Recognition of exon 9 is inhibited by hnRNPA1, hnRNPA2, and PTB/hnRNP I that bind to regulatory elements flanking the exon. Several mechanisms contribute to increase skipping of exon9 and hence PKM2 production. The MYC oncogene exerts its influence by increasing the expression of the three hnRNP proteins. NEK2 kinase, whose expression is under the positive control of MYC (), promotes PKM2 specific splicing through an interaction with hnRNPA1 and A2. In addition, phosphorylation of Ser6 of hnRNPA1 by S6K2 of the mTOR pathway facilitates hnRNPA1 binding to the splicing site of the PKM gene. Finally, selection of exon10 is promoted by splicing factor SRSF3. PKM1 production, in contrast, is induced by RBM4 that, upon binding to exon 8, inhibits the interaction of PTB/hnRNP I with regulatory elements controlling exon 9 splicing.
